Organism: Rhodopseudomonas palustris (strain BisB5)

Sub-pathway: (R)-lactate from methylglyoxal
Step 2 of 2: Hydroxyacylglutathione hydrolase, gene gloB (RPD_0093), UniProt Q13F06, EC 3.1.2.6
  an S-(2-hydroxyacyl)glutathione + H2O = a 2-hydroxy carboxylate + glutathione + H(+) [RHEA:21864]
  Cofactors: Zn(2+)
  Function: Thiolesterase that catalyzes the hydrolysis of S-D-lactoyl-glutathione to form glutathione and D-lactic acid.
  Evidence for the pathway: by sequence model

Pathway: methylglyoxal degradation (secondary metabolite metabolism) in Rhodopseudomonas palustris (strain BisB5).
